# titin
KEGG ortholog K12567
Symbol: TTN
EC: 2.7.11.1

Pathways
* Cytoskeleton in muscle cells (map04820)
* Hypertrophic cardiomyopathy (map05410)
* Dilated cardiomyopathy (map05414)

Diseases
* Hypertrophic cardiomyopathy (H00292)
* Dilated cardiomyopathy (H00294)
* Limb-girdle muscular dystrophy (H00593)
* Distal myopathy (H00594)
* Myofibrillar myopathies (H00595)
* Congenital myopathy (H01810)
* Tibial muscular dystrophy (H01976)

Functional classification
* KEGG Orthology (KO) > Brite Hierarchies > Protein families: metabolism > Protein kinases
* KEGG Orthology (KO) > Brite Hierarchies > Protein families: genetic information processing > Membrane trafficking
* KEGG Orthology (KO) > Brite Hierarchies > Protein families: signaling and cellular processes > Cytoskeleton proteins
* KEGG Orthology (KO) > Brite Hierarchies > Protein families: signaling and cellular processes > Exosome
* Enzymes > 2. Transferases > 2.7  Transferring phosphorus-containing groups > 2.7.11  Protein-serine/threonine kinases > 2.7.11.1  non-specific serine/threonine protein kinase
* Protein kinases > Serine/threonine kinases: CAMK group > MLCK family
* Membrane trafficking > Others > Actin-binding proteins > Others
* Cytoskeleton proteins > Eukaryotic cytoskeleton proteins > Actin filaments / Microfilaments > Actin-binding proteins > Others
* Exosome > Exosomal proteins > Exosomal proteins of other body fluids (saliva and urine)

Genes in model organisms
* Homo sapiens (human): TTN
* Mus musculus (house mouse): Ttn
* Drosophila melanogaster (fruit fly): MnM, sls
* Caenorhabditis elegans (nematode): ketn-1
* Rattus norvegicus (rat): Ttn
* Danio rerio (zebrafish): ttn.1, ttn.2

References
* Mayans O et al. Structural basis for activation of the titin kinase domain during myofibrillogenesis. Nature 395:863-9 (1998) PMID:9804419
